Curated chemical-gene interactions, Comparative Toxicogenomics Database
Organism: organism not stated

The compound results in decreased activity of protein:
- JAK1, JAK2, JAK3 (PMID 21155605)
- CYP3A4 (PMID 31414593)
- IL15 (PMID 23269601)

Interactions in context:
- Glutathione affects the reaction [the compound results in decreased activity of CYP3A4 protein] (PMID 31414593)
- Ketoconazole inhibits the reaction [the compound results in decreased activity of CYP3A4 protein] (PMID 31414593)

Compound: tofacitinib (MeSH C479163)
